RHEA:78735: (3S)-hydroxytetracosanoyl-CoA + NAD(+) = 3-oxotetracosanoyl-CoA + NADH + H(+)

Left side:
- (3S)-hydroxytetracosanoyl-CoA [(3S)-3-hydroxytetracosanoyl-CoA(4−)]: CHEBI:87563; formula C45H78N7O18P3S, charge -4; SMILES CCCCCCCCCCCCCCCCCCCCC[C@H](O)CC(=O)SCCNC(=O)CCNC(=O)[C@H](O)C(C)(C)COP(=O)([O-])OP(=O)([O-])OC[C@H]1O[C@@H](n2cnc3c(N)ncnc32)[C@H](O)[C@@H]1OP(=O)([O-])[O-]
- NAD(+) [NAD(1−)]: CHEBI:57540; formula C21H26N7O14P2, charge -1; SMILES NC(=O)c1ccc[n+]([C@@H]2O[C@H](COP(=O)([O-])OP(=O)([O-])OC[C@H]3O[C@@H](n4cnc5c(N)ncnc54)[C@H](O)[C@@H]3O)[C@@H](O)[C@H]2O)c1
Right side:
- 3-oxotetracosanoyl-CoA [3-oxotetracosanoyl-CoA(4−)]: CHEBI:73977; formula C45H76N7O18P3S, charge -4; SMILES CCCCCCCCCCCCCCCCCCCCCC(=O)CC(=O)SCCNC(=O)CCNC(=O)[C@H](O)C(C)(C)COP(=O)([O-])OP(=O)([O-])OC[C@H]1O[C@@H](n2cnc3c(N)ncnc32)[C@H](O)[C@@H]1OP(=O)([O-])[O-]
- NADH [NADH(2−)]: CHEBI:57945; formula C21H27N7O14P2, charge -2; SMILES NC(=O)C1=CN([C@@H]2O[C@H](COP(=O)([O-])OP(=O)([O-])OC[C@H]3O[C@@H](n4cnc5c(N)ncnc54)[C@H](O)[C@@H]3O)[C@@H](O)[C@H]2O)C=CC1
- H(+) [hydron]: CHEBI:15378; formula H, charge 1; SMILES [H+]
Reaction SMILES (left to right): CCCCCCCCCCCCCCCCCCCCC[C@H](O)CC(=O)SCCNC(=O)CCNC(=O)[C@H](O)C(C)(C)COP(=O)([O-])OP(=O)([O-])OC[C@H]1O[C@@H](N2C=NC3=C2N=CN=C3N)[C@H](O)[C@@H]1OP(=O)([O-])[O-].NC(=O)C1=CC=C[N+]([C@@H]2O[C@H](COP(=O)([O-])OP(=O)([O-])OC[C@H]3O[C@@H](N4C=NC5=C4N=CN=C5N)[C@H](O)[C@@H]3O)[C@@H](O)[C@H]2O)=C1>>CCCCCCCCCCCCCCCCCCCCCC(=O)CC(=O)SCCNC(=O)CCNC(=O)[C@H](O)C(C)(C)COP(=O)([O-])OP(=O)([O-])OC[C@H]1O[C@@H](N2C=NC3=C2N=CN=C3N)[C@H](O)[C@@H]1OP(=O)([O-])[O-].NC(=O)C1=CN([C@@H]2O[C@H](COP(=O)([O-])OP(=O)([O-])OC[C@H]3O[C@@H](N4C=NC5=C4N=CN=C5N)[C@H](O)[C@@H]3O)[C@@H](O)[C@H]2O)C=CC1.[H+]
Status: approved, chemically balanced.
Specific form of: a very-long-chain (3S)-hydroxyacyl-CoA + NAD(+) = a very-long-chain 3-oxoacyl-CoA + NADH + H(+) (RHEA:78927)
